Text mining of the figure suggests these Homo sapiens genes: CGAS, IRF3, TBK1

Caption: cGAS recognizes both endogenous and exogenous dsDNA in a length-dependent manner. Activated cGAS employs ATP and GTP as substrates to catalyze the synthesis of the secondary messenger cGAMP. Upon binding to cGAMP, STING undergoes oligomerization to form a tetramer, subsequently trafficking to the Golgi apparatus. In the Golgi apparatus, STING undergoes palmitoylation. Then, STING recruits and activates TBK1, which catalyzes a serine residue within the pLxIS motif in STING, phosphorylates adjacent STING dimers, and activates IRF3. Phosphorylated IRF3 dimerizes and transfers to the nucleus to transcriptionally express immunostimulatory genes and IFN. Activated STING also recruits and activates inhibitor of κB kinase （IKK）. Phosphorylated IKK then phosphorylates IκB, marking it for proteasomal degradation. The degradation of IκB releases NF-κB subunits, allowing them to translocate to the nucleus, where they trigger classical NF-κB signaling and induce the production of cytokines. In conclusion, cGAS-STING activation can not only induce IFN production through IRF3/7 but also produce inflammatory cytokines such as TNF-α, IL-1β, and IL-6 by activating the NF-κB signaling pathway, which further promote the production of IFN. Created with Figdraw. cGAS, cyclic GMP-AMP synthase; cGAMP, cyclic GMP-AMP; dsDNA, double-stranded DNA; IFN, interferon; STING, stimulator of interferon genes
Paper: The cGAS-STING pathway in cancer immunity: dual roles, therapeutic strategies, and clinical challenges. Beilei Yue, et al. Essays Biochem. 2025 Mar;69(2). PMC12204001, F1
Pathway figure: Molecular mechanisms of cGAS-STING pathway activation
